PRKAR1A (Homo sapiens): relations recorded in INOH
The pairs below are inferred automatically from reactions and complexes. Any citations are for those, not for the pair itself. Where INOH names a whole class, such as kinases, every member is listed, tested or not.

PRKAR1A changes the state of AKT1 [PMID 13678960, 15996891, 16303314]; AKT2 [PMID 13678960, 15996891, 16303314]; AKT3 [PMID 13678960, 15996891, 16303314].
PRKAR1A controls phosphorylation of AKT1 [PMID 15996891, 16303314]; AKT2 [PMID 15996891, 16303314]; AKT3 [PMID 15996891, 16303314].